MNXR196598: D-aspartate ligase

Reaction: D-aspartate + beta-D-GlcNAc-(1->4)-Mur2Ac(oyl-L-Ala-D-isoglutaminyl-L-Lys-D-Ala-D-Ala)-di-trans,octa-cis-undecaprenyl diphosphate + ATP = Und-PP-[beta-D-GlcNAc-(1->4)]-MurNAc-L-Ala-gamma-D-iGln-(6-N-beta-D-Asp)-L-Lys-D-Ala-D-Ala + H(+) + ADP + phosphate
Mass and charge balanced.
Compounds:
- D-aspartate (MNXM1364496; chebi:29990), C4H6NO4, charge -1, SMILES [NH3+][C@H](CC(=O)[O-])C(=O)[O-]
- beta-D-GlcNAc-(1->4)-Mur2Ac(oyl-L-Ala-D-isoglutaminyl-L-Lys-D-Ala-D-Ala)-di-trans,octa-cis-undecaprenyl diphosphate (MNXM1371526; chebi:62233), C94H155N9O25P2, charge -2, SMILES CC(=O)N[C@H]1[C@H](O[C@H]2[C@H](O[C@H](C)C(=O)N[C@@H](C)C(=O)N[C@H](CCC(=O)N[C@@H](CCCC[NH3+])C(=O)N[C@H](C)C(=O)N[C@H](C)C(=O)[O-])C(N)=O)[C@@H](NC(C)=O)[C@@H](OP(=O)([O-])OP(=O)([O-])OC/C=C(/C)CC/C=C(/C)CC/C=C(/C)CC/C=C(/C)CC/C=C(/C)CC/C=C(/C)CC/C=C(/C)CC/C=C(/C)CC/C=C(\C)CC/C=C(\C)CCC=C(C)C)O[C@@H]2CO)O[C@H](CO)[C@@H](O)[C@@H]1O
- ATP (MNXM3; chebi:30616), C10H12N5O13P3, charge -4, SMILES NC1=NC=NC2=C1N=CN2[C@@H]1O[C@H](COP(=O)([O-])OP(=O)([O-])OP(=O)([O-])[O-])[C@@H](O)[C@H]1O
- Und-PP-[beta-D-GlcNAc-(1->4)]-MurNAc-L-Ala-gamma-D-iGln-(6-N-beta-D-Asp)-L-Lys-D-Ala-D-Ala (MNXM1366306; metacycM:CPD-12302), C98H159N10O28P2, charge -3, SMILES CC(=O)N[C@H]1[C@H](O[C@H]2[C@H](O[C@H](C)C(=O)N[C@@H](C)C(=O)N[C@H](CCC(=O)N[C@@H](CCCCNC(=O)C[C@@H]([NH3+])C(=O)[O-])C(=O)N[C@H](C)C(=O)N[C@H](C)C(=O)[O-])C(N)=O)[C@@H](NC(C)=O)[C@@H](OP(=O)([O-])OP(=O)([O-])OC/C=C(/C)CC/C=C(/C)CC/C=C(/C)CC/C=C(/C)CC/C=C(/C)CC/C=C(/C)CC/C=C(/C)CC/C=C(/C)CC/C=C(\C)CC/C=C(\C)CCC=C(C)C)O[C@@H]2CO)O[C@H](CO)[C@@H](O)[C@@H]1O
- H(+) (MNXM1; mnx:PROTON), H, charge 1, SMILES [H+]
- ADP (MNXM40333; chebi:456216), C10H12N5O10P2, charge -3, SMILES NC1=NC=NC2=C1N=CN2[C@@H]1O[C@H](COP(=O)([O-])OP(=O)([O-])[O-])[C@@H](O)[C@H]1O
- phosphate (MNXM9; chebi:43474), HO4P, charge -2, SMILES [H]OP(=O)([O-])[O-]
EC numbers: 6.3.1.12 (D-aspartate ligase)

The same reaction in each source database:
- MetaCyc RXN-11342: Und-PP-[beta-D-GlcNAc-(1->4)]-MurNAc-L-Ala-gamma-D-iGln-L-Lys-D-Ala-D-Ala + D-aspartate + ATP => H+ + Und-PP-[beta-D-GlcNAc-(1->4)]-MurNAc-L-Ala-gamma-D-iGln-(6-N-beta-D-Asp)-L-Lys-D-Ala-D-Ala + ADP + phosphate
